Source: MiMeDB, the Microbial Metabolites Database

Reactions (main precursor => main product):
DG(15:1(9Z)/24:1(11Z)/0:0) => (9Z)-pentadec-9-enoic acid; enzyme: Carboxylesterase Culp1; found in 3 microbes, among them Mycobacterium tuberculosis, Mycobacterium bovis; source RHEA
DG(15:1(9Z)/24:1(9Z)/0:0) => (9Z)-pentadec-9-enoic acid; enzyme: Carboxylesterase Culp1; found in 3 microbes, among them Mycobacterium tuberculosis, Mycobacterium bovis; source RHEA
DG(15:1(9Z)/25:0/0:0) => (9Z)-pentadec-9-enoic acid; enzyme: Carboxylesterase Culp1; found in 3 microbes, among them Mycobacterium tuberculosis, Mycobacterium bovis; source RHEA
DG(15:1(9Z)/25:1(11Z)/0:0) => (9Z)-pentadec-9-enoic acid; enzyme: Carboxylesterase Culp1; found in 3 microbes, among them Mycobacterium tuberculosis, Mycobacterium bovis; source RHEA
DG(15:1(9Z)/25:1(9Z)/0:0) => (9Z)-pentadec-9-enoic acid; enzyme: Carboxylesterase Culp1; found in 3 microbes, among them Mycobacterium tuberculosis, Mycobacterium bovis; source RHEA
DG(15:1(9Z)/26:0/0:0) => (9Z)-pentadec-9-enoic acid; enzyme: Carboxylesterase Culp1; found in 3 microbes, among them Mycobacterium tuberculosis, Mycobacterium bovis; source RHEA
DG(15:1(9Z)/26:1(11Z)/0:0) => (9Z)-pentadec-9-enoic acid; enzyme: Carboxylesterase Culp1; found in 3 microbes, among them Mycobacterium tuberculosis, Mycobacterium bovis; source RHEA
DG(15:1(9Z)/26:1(9Z)/0:0) => (9Z)-pentadec-9-enoic acid; enzyme: Carboxylesterase Culp1; found in 3 microbes, among them Mycobacterium tuberculosis, Mycobacterium bovis; source RHEA
DG(15:1(9Z)/27:0/0:0) => (9Z)-pentadec-9-enoic acid; enzyme: Carboxylesterase Culp1; found in 3 microbes, among them Mycobacterium tuberculosis, Mycobacterium bovis; source RHEA
DG(15:1(9Z)/27:1(11Z)/0:0) => (9Z)-pentadec-9-enoic acid; enzyme: Carboxylesterase Culp1; found in 3 microbes, among them Mycobacterium tuberculosis, Mycobacterium bovis; source RHEA
DG(15:1(9Z)/27:1(9Z)/0:0) => (9Z)-pentadec-9-enoic acid; enzyme: Carboxylesterase Culp1; found in 3 microbes, among them Mycobacterium tuberculosis, Mycobacterium bovis; source RHEA
DG(15:1(9Z)/28:0/0:0) => (9Z)-pentadec-9-enoic acid; enzyme: Carboxylesterase Culp1; found in 3 microbes, among them Mycobacterium tuberculosis, Mycobacterium bovis; source RHEA
DG(15:1(9Z)/28:1(11Z)/0:0) => (9Z)-pentadec-9-enoic acid; enzyme: Carboxylesterase Culp1; found in 3 microbes, among them Mycobacterium tuberculosis, Mycobacterium bovis; source RHEA

Reaction type: Hydrolysis